Pathway figure: Signal Transduction Pathways of Co-inhibitory Immune Checkpoints
Paper: Revolutionary Cancer Therapy for Personalization and Improved Efficacy: Strategies to Overcome Resistance to Immune Checkpoint Inhibitor Therapy. Saud Almawash, et al. Cancers (Basel). 2025 Mar;17(5). PMC11899125, F1
Candidate Homo sapiens genes, from OCR of the figure and alias matching: CD28, CD80, CD86, CEACAM1, LAG3, TIGIT, BTLA

Caption: Signal Transduction Pathways of Co-inhibitory Immune Checkpoints. This figure illustrates the complex signaling pathways mediated by various co-inhibitory immune checkpoints on T cells and their interactions with the corresponding ligands on APCs and tumor cells. The immune checkpoints depicted include the following: PD-1 interacts with PD-L1 and PD-L2, CTLA-4 binds to CD80 (B7-1) and CD86 (B7-2), LAG-3 associates with Galectin 3 and MHC class II molecules, TIM-3 pairs with Galectin-9 and CEACAM1, and BTLA engages HVEM; VISTA interacts with PSGL-1; B7-H3 (CD276) interacts with TREM-LT; and TIGIT binds to CD155 (PVR) and CD112 (PVRL2). Abbreviations: PD-1, Programmed Death-1; PD-L1, Programmed Death-Ligand 1; PD-L2, Programmed Death-Ligand 2; CTLA-4, Cytotoxic T-Lymphocyte-Associated Protein 4; LAG-3, Lymphocyte-Activation Gene-3; TIM-3, T-cell Immunoglobulin and Mucin-domain containing-3; BTLA, B and T Lymphocyte Attenuator; HVEM, Herpesvirus Entry Mediator; VISTA, V-domain Ig Suppressor of T-cell Activation; PSGL-1, P-selectin glycoprotein ligand-1; TREM-LT, Triggering receptor expressed on myeloid cells (TREM)-like transcript (LT); TIGIT, T-cell Immunoreceptor with Ig and ITIM domains; PVR, Poliovirus Receptor; PVRL2, Poliovirus Receptor-like 2
